Pathway figure: Redoxosomal signaling for IL-1B and TNFA pathways
Paper: Signaling Components of Redox Active Endosomes: The Redoxosomes. Fredrick D. Oakley, et al. Antioxid Redox Signal. 2009 Jun;11(6):1313-1333. PMC2842130, F9
Text mining of the figure suggests these Homo sapiens genes: TNF, SOD1, TRAF2, TRAF6, IL1R1, MYD88, TRADD

Caption: Model of redoxosomal signaling for IL-1β and TNFα pathways. In the resting state, the cell expresses Nox, an anion channel(s) (AC), and IL-1R1 or TNFR1 on the plasma membrane. Following receptor binding by IL-1β or TNFα, pathway-specific early effectors (MyD88 or TRADD) are recruited to their cognate receptor at the plasma membrane and initiate endocytosis. Rac1 recruits Nox into the early endosome by tethering (indirectly or directly) the receptor to the Nox complex. Phox subunits (p47phox and p67phox in the case of Nox2) are recruited to the newly formed endosomes to produce superoxide-generating redoxosomes. It is currently unclear at which point SOD1 is recruited to Rac1 on redoxosomes. However, this process appears to be important for maintaining Rac1 in a GTP-bound active state. Membrane-impermeable superoxide generated in the redoxosome lumen may spontaneously dismutate to hydrogen peroxide and pass through the endosomal membrane and out of the redoxosome. Alternatively, a DIDS/NFA-sensitive chloride channel may transport the superoxide out of the redoxosome, where it is subsequently converted to hydrogen peroxide. The localized production of hydrogen peroxide at the redoxosome surface leads to transmission of redox-specific signals to either the receptor or one of the downstream effectors (IRAK/TRAF6 or TRAF2), allowing for docking of these TRAF effectors and subsequent activation of pathway-specific IKKKs. These IKKKs in turn phosphorylate the IKK complex, which leads to NFκB activation. The redoxosomal-signaling pathway is downregulated as the build up of cytosolic hydrogen peroxide oxidizes Rac1 on the surface of the endosome, and this causes disassociation of SOD1 from Rac1 (not shown). In the absence of SOD1 binding to Rac1, Rac1 quickly hydrolyzes GTP and becomes inactive, leading to the termination of Nox-dependent superoxide production. (For interpretation of the references to color in this figure legend, the reader is referred to the web version of this article at www.liebertonline.com/ars).
